1-(1-methanesulfonylpiperidin-4-yl)-3-(4-trifluoromethoxyphenyl)urea
Homo sapiens, Comparative Toxicogenomics Database, MeSH C561619

1-(1-methanesulfonylpiperidin-4-yl)-3-(4-trifluoromethoxyphenyl)urea results in increased phosphorylation of protein:
- AKT1, INSR (PMID 23576437)

1-(1-methanesulfonylpiperidin-4-yl)-3-(4-trifluoromethoxyphenyl)urea results in decreased expression of protein:
- ATF6, XBP1 (PMID 23576437)

1-(1-methanesulfonylpiperidin-4-yl)-3-(4-trifluoromethoxyphenyl)urea results in decreased activity of protein:
- EPHX2 (PMID 23576437)

1-(1-methanesulfonylpiperidin-4-yl)-3-(4-trifluoromethoxyphenyl)urea results in decreased phosphorylation of protein:
- ERN1 (PMID 23576437)

Interactions in context:
- INS protein promotes the reaction [1-(1-methanesulfonylpiperidin-4-yl)-3-(4-trifluoromethoxyphenyl)urea results in increased phosphorylation of AKT1 protein] (PMID 23576437)
- 1-(1-methanesulfonylpiperidin-4-yl)-3-(4-trifluoromethoxyphenyl)urea inhibits the reaction [Thapsigargin results in increased expression of ATF6 protein] (PMID 23576437)
- 1-(1-methanesulfonylpiperidin-4-yl)-3-(4-trifluoromethoxyphenyl)urea inhibits the reaction [Thapsigargin results in increased expression of CASP3 protein] (PMID 23576437)
- 1-(1-methanesulfonylpiperidin-4-yl)-3-(4-trifluoromethoxyphenyl)urea inhibits the reaction [Palmitates results in increased phosphorylation of EIF2AK3 protein] (PMID 23576437)
- 1-(1-methanesulfonylpiperidin-4-yl)-3-(4-trifluoromethoxyphenyl)urea inhibits the reaction [Thapsigargin results in increased phosphorylation of EIF2AK3 protein] (PMID 23576437)
- 1-(1-methanesulfonylpiperidin-4-yl)-3-(4-trifluoromethoxyphenyl)urea inhibits the reaction [Palmitates results in increased phosphorylation of EIF2S1 protein] (PMID 23576437)
- 1-(1-methanesulfonylpiperidin-4-yl)-3-(4-trifluoromethoxyphenyl)urea inhibits the reaction [Thapsigargin results in increased phosphorylation of EIF2S1 protein] (PMID 23576437)
- 1-(1-methanesulfonylpiperidin-4-yl)-3-(4-trifluoromethoxyphenyl)urea inhibits the reaction [Palmitates results in increased phosphorylation of ERN1 protein] (PMID 23576437)
- 1-(1-methanesulfonylpiperidin-4-yl)-3-(4-trifluoromethoxyphenyl)urea inhibits the reaction [Thapsigargin results in increased phosphorylation of ERN1 protein] (PMID 23576437)
- INS protein promotes the reaction [1-(1-methanesulfonylpiperidin-4-yl)-3-(4-trifluoromethoxyphenyl)urea results in increased phosphorylation of INSR protein] (PMID 23576437)
- 1-(1-methanesulfonylpiperidin-4-yl)-3-(4-trifluoromethoxyphenyl)urea inhibits the reaction [Thapsigargin results in increased expression of XBP1 protein] (PMID 23576437)
